Causal activity model. Organism: Homo sapiens.

1. signaling receptor activity, enabled by CD36 [direct assay: PMID 32958780]
   input: LYN [PMID 32958780]
   occurs in: plasma membrane [PMID 22022213]
   part of: fatty acid transport [PMID 32958780]
   small-molecule activator (+): fatty acid
   directly positively regulates (+) step 2 (LYN protein tyrosine kinase activity) [direct assay: PMID 32958780]
2. protein tyrosine kinase activity, enabled by LYN [direct assay: PMID 32958780]
   input: ZDHHC5 [PMID 32958780]
   occurs in: plasma membrane [PMID 32958780]
   part of: fatty acid transport [PMID 32958780]
   directly negatively regulates (-) step 3 (ZDHHC5 palmitoyltransferase activity) [direct assay: PMID 32958780]
3. palmitoyltransferase activity, enabled by ZDHHC5 [direct assay: PMID 30605677]
   input: CD36 [PMID 30605677]
   occurs in: plasma membrane [PMID 16647879]
   part of: positive regulation of protein localization to plasma membrane [PMID 31649195]
   indirectly positively regulates (+) step 4 (LYPLA1 palmitoyl-(protein) hydrolase activity) [direct assay: PMID 32958780]
4. palmitoyl-(protein) hydrolase activity, enabled by LYPLA1 [direct assay: PMID 32958780]
   input: CD36 [PMID 32958780]
   occurs in: plasma membrane [PMID 32958780]
   part of: fatty acid transport [PMID 32958780]

Gene products: CD36, LYN, LYPLA1, ZDHHC5

Model: Fatty acid transport by CD36 via LYN-mediated endocytosis (Human)